Organism: Homo sapiens

Regulation collected from pathway and interaction resources:
1. HAVCR1 (Hepatitis A virus cellular receptor 1) acts on [this gene product] [Cellinker, SPIKE, Wojtowicz2020; PMID 32822567, 15793576]
2. CD300LF (CMRF35-like molecule 1) acts on [this gene product] [Cellinker, Wojtowicz2020; PMID 32822567]
3. SIGLEC7 (Sialic acid-binding Ig-like lectin 7) acts on [this gene product] [Cellinker, Wojtowicz2020; PMID 32822567]
4. FOXP3 (Forkhead box protein P3) regulates transcription of [this gene product] [HTRIdb; PMID 20554955]

Intercellular roles and location: adhesion, cell adhesion, cell surface, cell surface ligand, ecm, extracellular, plasma membrane, plasma membrane transmembrane, secreted, transmembrane, transmembrane predicted

Target: TIMD4
Identifier: Q96H15
Protein name: T-cell immunoglobulin and mucin domain-containing protein 4